methylamine degradation II

Organisms with evidence: Aminobacter aminovorans, Methylocella silvestris, Methyloversatilis universalis, Methylovorus mays
Source: MetaCyc
The source copy stores no step order; order and directions below are inferred from shared metabolites.

Identifier: PWY-6965
Pathway class: Methylamine Degradation
Part of: superpathway of trimethylamine degradation
Expected taxonomic range: Bacteria
References: PMID 20472738, 4399353, 5028076, 9037756, 5800436, 19943898, 940497, 5562354, 9706218, 5905132, 11183736

Summary:
General Background

Methylated amines are ubiquitous in the environment, especially in the marine ecosystem. They are produced by the degradation of proteins and of quartenary amines such as glycine betaine, carnitine, choline, and trimethylamine N-oxide, which are common osmolytes of many marine organisms.

Methylamine can be converted to methane by methanogenic archaea via methanogenesis (see methanogenesis from methylamine). In addition, some microorganisms are able to use it as the sole source for carbon, nitrogen and energy.

Bacteria that possess the enzyme methylamine dehydrogenase (EC 1.4.9.1), can oxidize methylamine to formaldehyde and ammonia is a single reaction (see methylamine degradation I). MMA-degrading bacteria that lack that enzyme can achieve the same outcome by a pathway that proceeds via two unusual amino acids - N5-methyl-L-glutamine and N-methyl-L-glutamate, as described here. The microbial oxidation of methylated amines is an important component of environmental cycling of carbon and nitrogen, as well as an essential step in preventing formation of methane, the second most important greenhouse gas following carbon dioxide [PMID 19943898].

About This Pathway

The intermediates of this pathway were discovered in the 1960s and a preliminary pathway has been proposed [PMID 5905132]. The original pathway involved two key enzymes, N-methyl-L-glutamate synthase (EC 2.1.1.21) and methylglutamate dehydrogenase (EC 1.5.99.5). The first enzyme was believed to convert methylamine into N-methyl-L-glutamate [PMID 5905132, 5562354] and the second to cleave the latter to formaldehyde and glutamate [PMID 4399353, 5028076]. In a parallel route, an enzyme that converts methylamine into N5-methyl-L-glutamine (glutamate--methylamine ligase, EC 6.3.4.12) has also been reported [PMID 5800436]. The relation between these two branches has not been clear. A potential solution has been proposed in a much later study involving the bacterium Methylocella silvestris, according to which the actual in vivo substrate of EC 2.1.1.21 is N5-methyl-L-glutamine rather than methylamine [PMID 20472738]. This proposal is supported by the observation that N5-methyl-L-glutamine is converted to N-methyl-L-glutamate, as determined by radiotracer work in Hyphomicrobium vulgare [PMID 940497]. Based on this proposal, all three enzymes form a linear route, with methylamine first converted to N5-methyl-L-glutamine, which is subsequently converted to N-methyl-L-glutamate and oxidized to formaldehyde and glutamate [PMID 20472738].

The methyl groups are released in this pathway in the form of formaldehyde, which can be assimilated via the serine pathway or oxidized to CO2. The nitrogen is released in the form of ammonia and can be assimilated via the GS/GOGAT pathway.

Steps:
1. methylamine + L-glutamate + ATP => N5-methyl-L-glutamine + phosphate + ADP + H+ (EC 6.3.4.12; GLUTAMATE--METHYLAMINE-LIGASE-RXN)
   enzyme: glutamate--methylamine ligase [Methylocella silvestris], encoded by gmas (B8EQ68)
   enzyme: glutamate--methylamine ligase [Methylovorus mays], encoded by gmas (A9ZPH9)
2. N5-methyl-L-glutamine + L-glutamate + H2O <=> L-glutamate + N-methyl-L-glutamate + ammonium (EC 2.1.1.21; RXN-12902)
   enzyme: N-methyl-L-glutamate synthase [Methyloversatilis universalis], encoded by mgsB (D7R620) + mgsA (D7R619) + mgsC (D7R621)
   enzyme: N-methyl-L-glutamate synthase, gene not recorded (protein glutamate--methylamine ligase monomer); cofactors: FMN; inhibited by hydrazine, hydroxylamine
3. H2O + an oxidized unknown electron carrier + N-methyl-L-glutamate => L-glutamate + a reduced unknown electron carrier + formaldehyde (EC 1.5.99.5; METHYLGUTAMATE-DEHYDROGENASE-RXN)
   enzyme: N-methyl glutamate dehydrogenase [Methyloversatilis universalis], encoded by mgdD (D7R617) + mgdC (D7R616) + mgdB (D7R614) + mgdA (D7R615)
   enzyme: methylglutamate dehydrogenase, gene not recorded; inhibited by p-chloromercuribenzoate, 2-oxoglutarate, iodoacetamide, formaldehyde

Genes (8): gmas, mgsB, mgsA, mgsC, mgdD, mgdC, mgdB, mgdA
